Organism: Escherichia coli
Category: Metabolite Pathway / Metabolic

Description:
The metabolism of pyrimidines begins with L-glutamine interacting with water molecule and a hydrogen carbonate through an ATP driven carbamoyl phosphate synthetase resulting in a hydrogen ion, an ADP, a phosphate, an L-glutamic acid and a carbamoyl phosphate. The latter compound interacts with an L-aspartic acid through a aspartate transcarbamylase resulting in a phosphate, a hydrogen ion and a N-carbamoyl-L-aspartate. The latter compound interacts with a hydrogen ion through a dihydroorotase resulting in the release of a water molecule and a 4,5-dihydroorotic acid. This compound interacts with an ubiquinone-1 through a dihydroorotate dehydrogenase, type 2 resulting in a release of an ubiquinol-1 and an orotic acid. The orotic acid then interacts with a phosphoribosyl pyrophosphate through a orotate phosphoribosyltransferase resulting in a pyrophosphate and an orotidylic acid. The latter compound then interacts with a hydrogen ion through an orotidine-5 '-phosphate decarboxylase, resulting in an release of carbon dioxide and an Uridine 5' monophosphate. The Uridine 5' monophosphate process to get phosphorylated by an ATP driven UMP kinase resulting in the release of an ADP and an Uridine 5--diphosphate. Uridine 5-diphosphate can be metabolized in multiple ways in order to produce a Deoxyuridine triphosphate. 1.-Uridine 5-diphosphate interacts with a reduced thioredoxin through a ribonucleoside diphosphate reductase 1 resulting in the release of a water molecule and an oxidized thioredoxin and an dUDP. The dUDP is then phosphorylated by an ATP through a nucleoside diphosphate kinase resulting in the release of an ADP and a DeoxyUridine triphosphate. 2.-Uridine 5-diphosphate interacts with a reduced NrdH glutaredoxin-like protein through a Ribonucleoside-diphosphate reductase 1 resulting in a release of a water molecule, an oxidized NrdH glutaredoxin-like protein and a dUDP. The dUDP is then phosphorylated by an ATP through a nucleoside diphosphate kinase resulting in the release of an ADP and a DeoxyUridine triphosphate. 3.-Uridine 5-diphosphate is phosphorylated by an ATP-driven nucleoside diphosphate kinase resulting in an ADP and an Uridinetriphosphate. The latter compound interacts with a reduced flavodoxin through ribonucleoside-triphosphate reductase resulting in the release of an oxidized flavodoxin, a water molecule and a Deoxyuridine triphosphate 4.-Uridine 5-diphosphate is phosphorylated by an ATP-driven nucleoside diphosphate kinase resulting in an ADP and an Uridinetriphosphate The uridine triphosphate interacts with a L-glutamine and a water molecule through an ATP driven CTP synthase resulting in an ADP, a phosphate, a hydrogen ion, an L-glutamic acid and a cytidine triphosphate. The cytidine triphosphate interacts with a reduced flavodoxin through a ribonucleoside-triphosphate reductase resulting in the release of a water molecule, an oxidized flavodoxin and a dCTP. The dCTP interacts with a water molecule and a hydrogen ion through a dCTP deaminase resulting in a release of an ammonium molecule and a Deoxyuridine triphosphate. 5.-Uridine 5-diphosphate is phosphorylated by an ATP-driven nucleoside diphosphate kinase resulting in an ADP and an Uridinetriphosphate The uridine triphosphate interacts with a L-glutamine and a water molecule through an ATP driven CTP synthase resulting in an ADP, a phosphate, a hydrogen ion, an L-glutamic acid and a cytidine triphosphate. The cytidine triphosphate then interacts spontaneously with a water molecule resulting in the release of a phosphate, a hydrogen ion and a CDP. The CDP then interacts with a reduced NrdH glutaredoxin-like protein through a ribonucleoside-diphosphate reductase 2 resulting in the release of a water molecule, an oxidized NrdH glutaredoxin-like protein and a dCDP. The dCDP is then phosphorylated through an ATP driven nucleoside diphosphate kinase resulting in an ADP and a dCTP. The dCTP interacts with a water molecule and a hydrogen ion through a dCTP deaminase resulting in a release of an ammonium molecule and a Deoxyuridine triphosphate. 6.-Uridine 5-diphosphate is phosphorylated by an ATP-driven nucleoside diphosphate kinase resulting in an ADP and an Uridinetriphosphate The uridine triphosphate interacts with a L-glutamine and a water molecule through an ATP driven CTP synthase resulting in an ADP, a phosphate, a hydrogen ion, an L-glutamic acid and a cytidine triphosphate. The cytidine triphosphate then interacts spontaneously with a water molecule resulting in the release of a phosphate, a hydrogen ion and a CDP. The CDP interacts with a reduced thioredoxin through a ribonucleoside diphosphate reductase 1 resulting in a release of a water molecule, an oxidized thioredoxin and a dCDP. The dCDP is then phosphorylated through an ATP driven nucleoside diphosphate kinase resulting in an ADP and a dCTP. The dCTP interacts with a water molecule and a hydrogen ion through a dCTP deaminase resulting in a release of an ammonium molecule and a Deoxyuridine triphosphate. The deoxyuridine triphosphate then interacts with a water molecule through a nucleoside triphosphate pyrophosphohydrolase resulting in a release of a hydrogen ion, a phosphate and a dUMP. The dUMP then interacts with a methenyltetrahydrofolate through a thymidylate synthase resulting in a dihydrofolic acid and a 5-thymidylic acid. Then 5-thymidylic acid is then phosphorylated through a nucleoside diphosphate kinase resulting in the release of an ADP and thymidine 5'-triphosphate.

Reactions:
1. a reduced flavodoxin + Cytidine triphosphate => an oxidized flavodoxin + dCTP + Water; catalysed by ribonucleoside-triphosphate reductase (nrdD)
2. dCTP + Water + Hydrogen Ion => Deoxyuridine triphosphate + Ammonium; catalysed by dCTP deaminase (dcd); EC 3.5.4.13
3. Deoxyuridine triphosphate + Water => Phosphate + Hydrogen Ion + dUMP; catalysed by nucleoside triphosphate pyrophosphohydrolase (mazG), deoxyuridine triphosphatase (dut), Nucleoside triphosphatase nudI (nudI); EC 3.6.1.23; in Cytosol
4. 5,10-methenyltetrahydrofolate mono-L-glutamate + dUMP => Dihydrofolic acid + 5-Thymidylic acid; catalysed by Thymidylate synthase (thyA); EC 2.1.1.45
5. dTDP + Adenosine triphosphate => Adenosine diphosphate + Thymidine 5'-triphosphate; catalysed by nucleoside diphosphate kinase (ndk)
6. Uridine 5'-diphosphate + a reduced NrdH glutaredoxin-like protein => an oxidized NrdH glutaredoxin-like protein + dUDP + Water; catalysed by Ribonucleoside-diphosphate reductase 1 (RNR4, RNR1); in Cytosol
7. Adenosine triphosphate + dUDP => Adenosine diphosphate + Deoxyuridine triphosphate; catalysed by nucleoside diphosphate kinase (ndk); in Cytosol
8. reduced thioredoxin + Uridine 5'-diphosphate => oxidized thioredoxin + Water + dUDP; catalysed by ribonucleoside diphosphate reductase 1 (nrdB, nrdD)
9. Water + Cytidine triphosphate => CDP + Hydrogen Ion + Phosphate
10. CDP + a reduced NrdH glutaredoxin-like protein => an oxidized NrdH glutaredoxin-like protein + dCDP + Water; catalysed by ribonucleoside-diphosphate reductase 2 (nrdE, nrdF); in Cytosol
11. Adenosine triphosphate + dCDP => Adenosine diphosphate + dCTP; catalysed by nucleoside diphosphate kinase (ndk); in Cytosol
12. CDP + reduced thioredoxin => Water + oxidized thioredoxin + dCDP; catalysed by ribonucleoside diphosphate reductase 1 (nrdB, nrdA); EC 1.17.4.1
13. Uridine 5'-diphosphate + Adenosine triphosphate => Adenosine diphosphate + Uridine triphosphate; catalysed by nucleoside diphosphate kinase (ndk); EC 2.7.4.6
14. a reduced flavodoxin + Uridine triphosphate => an oxidized flavodoxin + Deoxyuridine triphosphate + Water; catalysed by ribonucleoside-triphosphate reductase (nrdD)
15. Water + L-Glutamine + Uridine triphosphate + Adenosine triphosphate => Adenosine diphosphate + L-Glutamic acid + Cytidine triphosphate + Hydrogen Ion + Phosphate; catalysed by CTP synthase (pyrG); EC 6.3.4.2
16. Water + Hydrogen carbonate + L-Glutamine + 2 Adenosine triphosphate => 2 Adenosine diphosphate + L-Glutamic acid + 2 Hydrogen Ion + Carbamoyl phosphate + Phosphate; catalysed by carbamoyl phosphate synthetase (carB, carA); EC 6.3.5.5
17. L-Aspartic acid + Carbamoyl phosphate => Hydrogen Ion + Phosphate + N-carbamoyl-L-aspartate; catalysed by aspartate transcarbamylase (pyrB, pyrI); EC 2.1.3.2
18. Hydrogen Ion + N-carbamoyl-L-aspartate => Water + 4,5-Dihydroorotic acid; catalysed by dihydroorotase (pyrC); EC 3.5.2.3
19. 4,5-Dihydroorotic acid + Ubiquinone-1 => Orotic acid + Ubiquinol-1; catalysed by Dihydroorotate dehydrogenase (pyrD); EC 1.3.5.2
20. Phosphoribosyl pyrophosphate + Orotic acid => Pyrophosphate + Orotidylic acid; catalysed by orotate phosphoribosyltransferase (pyrE); EC 2.4.2.10; in Cytosol
21. Orotidylic acid + Hydrogen Ion => Uridine 5'-monophosphate + Carbon dioxide; catalysed by orotidine-5'-phosphate decarboxylase (pyrF); EC 4.1.1.23
22. Uridine 5'-monophosphate + Adenosine triphosphate => Adenosine diphosphate + Uridine 5'-diphosphate; catalysed by UMP kinase (pyrH); EC 2.7.4.22

Linked pathways:
PRPP Biosynthesis (SMP0000926) via Phosphoribosyl pyrophosphate; L-glutamate metabolism II (SMP0001900) via L-Glutamine

Proteins:
Ribonucleoside-diphosphate reductase 2 subunit beta (nrdF, P37146); Deoxycytidine triphosphate deaminase (dcd, P28248); Anaerobic ribonucleoside-triphosphate reductase (nrdD, P28903); Protein mazG (mazG, P0AEY3); Aspartate carbamoyltransferase catalytic chain (pyrB, P0A786); Nucleoside diphosphate kinase (ndk, P0A763); Aspartate carbamoyltransferase regulatory chain (pyrI, P0A7F3); Uridylate kinase (pyrH, P0A7E9); CTP synthase (pyrG, P0A7E5); Orotate phosphoribosyltransferase (pyrE, P0A7E3); Dihydroorotate dehydrogenase (pyrD, P0A7E1); Ribonucleoside-diphosphate reductase small chain 2 (RNR4, P49723); Ribonucleoside-diphosphate reductase large chain 1 (RNR1, P21524); Thymidylate synthase (thyA, P0A884); Deoxyuridine 5'-triphosphate nucleotidohydrolase (dut, P06968); Orotidine 5'-phosphate decarboxylase (pyrF, P08244); Ribonucleoside-diphosphate reductase 1 subunit alpha (nrdA, P00452); Carbamoyl-phosphate synthase small chain (carA, P0A6F1); Ribonucleoside-diphosphate reductase 1 subunit beta (nrdB, P69924); Carbamoyl-phosphate synthase large chain (carB, P00968); Dihydroorotase (pyrC, P05020); Ribonucleoside-diphosphate reductase 2 subunit alpha (nrdE, P39452); Nucleoside triphosphatase nudI (nudI, P52006)

Metabolites:
4,5-Dihydroorotic acid; 5,10-methenyltetrahydrofolate mono-L-glutamate; 5-Thymidylic acid; Adenosine diphosphate; Adenosine triphosphate; Ammonium; CDP; Carbamoyl phosphate; Carbon dioxide; Cytidine triphosphate; Deoxyuridine triphosphate; Dihydrofolic acid; Hydrogen Ion; Hydrogen carbonate; L-Aspartic acid; L-Glutamic acid; L-Glutamine; N-carbamoyl-L-aspartate; Orotic acid; Orotidylic acid; Phosphate; Phosphoribosyl pyrophosphate; Pyrophosphate; Thymidine 5'-triphosphate; Ubiquinol-1; Ubiquinone-1; Uridine 5'-diphosphate; Uridine 5'-monophosphate; Uridine triphosphate; Water; a reduced NrdH glutaredoxin-like protein; a reduced flavodoxin; an oxidized NrdH glutaredoxin-like protein; an oxidized flavodoxin; dCDP; dCTP; dTDP; dUDP; dUMP; oxidized thioredoxin; reduced thioredoxin

References:
PMID 12369616, PMID 15604701, PMID 9576794, PMID 16024685, PMID 16669783

Pathway: Pyrimidine Metabolism (SMP0000959, PW000942)